HEYL (hairy/enhancer-of-split related with YRPW motif-like)
Signalling relations curated in SPIKE. Organism: Homo sapiens.

- Interacts with: ZNF512B (Y2H) [PMID 15231748]; PPP1CA (IP) [PMID 15231748, 16189514]; RBPMS (IP) [PMID 16189514, 16713569]; ATF7IP (Y2H) [PMID 15231748]; SMAD3 (IP) [PMID 15231748, 16189514]; SMAD9 (IP) [PMID 15231748, 16189514]; SMAD7 (Y2H) [PMID 15231748]; LAPTM5 (Y2H) [PMID 15231748]; HIPK3 (Y2H) [PMID 15231748]; SKIL (Y2H) [PMID 15231748]